Class: ligand-gated ion channel

Ligands:
1. Endogenous: 5α-pregnan-3α-ol-20-one (allosteric modulator, potentiation, non-selective; human)
2. Endogenous: Zn2+ (allosteric modulator, inhibition, non-selective; human)
3. Endogenous: tetrahydrodeoxycorticosterone (allosteric modulator, potentiation, non-selective; human)
4. Approved drug: alprazolam (allosteric modulator, positive, non-selective; pEC50 8.0; human; PMID 12408715)
5. Approved drug: flumazenil (allosteric modulator, non-selective; pKi 9.2; human; Antagonist at α1 receptors, but allosteric modulator at other subtypes.; PMID 30275042)
6. Approved drug: flunitrazepam (allosteric modulator, positive, non-selective; pKi 8.3; human; PMID 8632757)
7. Approved drug: triazolam (allosteric modulator, positive; pKi 8.8; human; PMID 10633039)
8. Approved drug: triazolam (allosteric modulator, positive; pKd 8.4; human; PMID 18537233)
9. CGS8216 (agonist, inverse agonist, selective; pKi 9.6; human; PMID 10633039)
10. ZK93423 (agonist, partial agonist; pKi 8.4; human; PMID 9651158)
11. [3H]muscimol (agonist, full agonist, non-selective; human)
12. gaboxadol (agonist, non-selective; human)
13. isoguvacine (agonist, full agonist, non-selective; human)
14. isonipecotic acid (agonist, non-selective; human)
15. muscimol (agonist, full agonist, non-selective; human)
16. piperidine-4-sulphonic acid (agonist, full agonist, non-selective; human)
17. α3IA (allosteric modulator, inverse agonist, non-selective; human; PMID 30275042)
18. α5IA (allosteric modulator, inverse agonist, selective; human; partially selective; PMID 30275042)
19. DMCM (allosteric modulator, inverse agonist, non-selective; human; PMID 20303942)
20. L655708 (allosteric modulator, inverse agonist, selective; human; high affinity, partially selective; PMID 20303942)
21. L838417 (allosteric modulator, partial agonist, selective; human; partially selective; PMID 30275042)
22. MRK016 (allosteric modulator, inverse agonist, selective; human; partially selective; PMID 30275042)
23. ONO-8590580 (allosteric modulator, negative; pKi 8.1; human; PMID 29674331)
24. RO4938581 (allosteric modulator, inverse agonist, selective; human; higher affinity, partially selective; PMID 30275042)
25. RY024 (allosteric modulator, inverse agonist, selective; human; high affinity, partially selective; PMID 30275042)
26. Ro15-4513 (allosteric modulator, inverse agonist, non-selective; human)
27. Ro19-4603 (allosteric modulator, inverse agonist, non-selective; human)
28. TP003 (allosteric modulator, antagonist, non-selective; human)
29. TPA023 (allosteric modulator, antagonist, non-selective; human)
30. ZK93426 (allosteric modulator, antagonist, non-selective; human)
31. [11C]flumazenil (allosteric modulator, non-selective; human)
32. [18F]fluoroethylflumazenil (allosteric modulator, non-selective; human)
33. [3H]CGS8216 (allosteric modulator, mixed, non-selective; human; agonist and antagonist)
34. [3H]L655708 (allosteric modulator, inverse agonist, non-selective; human)
35. [3H]flunitrazepam (allosteric modulator, full agonist, non-selective; human)
36. basmisanil (allosteric modulator, negative; pKi 8.3; human)
37. bretazenil (allosteric modulator, full agonist, non-selective; human)
38. compound 20 [PMID: 35584373] (allosteric modulator, negative; pKd 8.4; human; PMID 35584373)
39. ocinaplon (allosteric modulator, partial agonist, non-selective; human)
40. [3H]gabazine (antagonist, non-selective; human)
41. bicuculline (antagonist; human)
42. gabazine (antagonist; human)
43. TBPS (channel blocker, non-selective; human)
44. [35S]TBPS (channel blocker, non-selective; human)
45. picrotoxin (channel blocker, non-selective; human)
46. [3H]RY80 (binding, selective; pKd 9.2; rat; PMID 9353361)

Target: GABAA receptor α5 subunit
Family: GABAA receptors
Genes: human GABRA5; mouse Gabra5; rat Gabra5